Organisms with evidence: Arabidopsis thaliana
Source: PlantCyc 17.0

Reactions in order:
1. H+ + L-citrulline + phosphate <=> L-ornithine + carbamoyl phosphate (EC 2.1.3.3)
   enzyme: ornithine carbamoyltransferase [Arabidopsis thaliana], gene not recorded; located in mitochondrion
   enzyme: ornithine carbamoyltransferase [Arabidopsis thaliana], encoded by OTC (AT1G75330); evidence: PMID 10561504. Note: The cDNA encoding for ornithine carbamoyltransferase (OTC) has been identified from a T-DNA-tagged mutant. This mutant is sensitive to ornithine which accumulates due to a partial loss of function of the mutant allele of the OTC gene. The OTC gene overlaps with another, unrelated gene (AUL1), one of the rare cases of gene convergence observed in Arabidopsis thaliana.
2. carbamoyl phosphate + ADP <=> carbamate + ATP (EC 2.7.2)
   no enzyme is linked to this step in the database
3. carbamate + 2 H+ => CO2 + ammonium (EC 4.2.1.104; spontaneous)

Genes (1): OTC

The pathway described above is: L-citrulline degradation

Identifier: CITRULLINE-DEG-PWY
Pathway class: Other Amino Acid Degradation
Part of: L-arginine degradation V (arginine deiminase pathway)
References: PMID 8278506, 10561504, 8914525, 10987149, 11575720

Summary:
General background: The citrulline degradation pathway is widely distributed among prokaryotic organisms but occurs also in eukaryotic organisms, often associated with the degradation of arginine into citrulline (e.g. arginine degradation VI (arginase 2 pathway)). About the pathway: The enzymes of this pathway, as well as arginine deiminase, have also been found in Arabidopsis thaliana, and it was shown that Arabidopsis chloroplasts can metabolize arginine and citrulline all the way to CO2. However, since Arabidopsis rarely encounters exogenous citrulline, it is thought that in this organism the pathway may serve as a means for extracting nitrogen from endogenous sources [PMID 8278506]. Organisms that employ this pathway use the enzyme ornithine carbamoyltransferase to convert L-citrulline to L-ornithine and carbamoyl-phosphate. The latter is then broken into ammonia and CO2 in an ATP-forming reaction, catalyzed by the enzyme carbamate kinase. The ornithine carbamoyltransferase (OTC) has been identified from a T-DNA-tagged mutant of Arabidopsis and has been shown to be encoded by a gene that overlaps with another, unrelated gene (AUL1), one of the rare cases of gene convergence observed in Arabidopsis [PMID 10561504]. Ornithine carbamoyltransferase has also been cloned from other plant sources such as Pisum sativum [PMID 8914525] and Canavalia lineata [PMID 10987149] [PMID 11575720].
